Reactions with no subsystem in Acinetobacter baumannii ATCC 19606 = CIP 70.34 = JCM 6841
Subsystem of Curated model of A. baumannii ATCC 19606 (BioModels MODEL2406250008), a genome-scale metabolic model of Acinetobacter baumannii ATCC 19606 = CIP 70.34 = JCM 6841. It holds 54 reactions and 75 genes.

1. L-Glutamate:proton symporter
   External L-Glutamate [extracellular] + External H+ [extracellular] => L-Glutamate [cytoplasm] + H+ [cytoplasm]
   Genes: PROKKA_03730 or PROKKA_00698

2. L-Glutamate:sodium symporter
   External L-Glutamate [extracellular] + External Sodium cation [extracellular] => L-Glutamate [cytoplasm] + Sodium cation [cytoplasm]
   Genes: PROKKA_02404

3. L-Glutamate permease
   External L-Glutamate [extracellular] => L-Glutamate [cytoplasm]
   Genes: PROKKA_03185 or PROKKA_00977 or PROKKA_03477 or PROKKA_03730 or PROKKA_00411 or PROKKA_01870 or PROKKA_03339 or PROKKA_00466 or PROKKA_03663 or PROKKA_00810 or PROKKA_03184 or PROKKA_03308

4. Superoxide:superoxide oxidoreductase, EC 1.15.1.1
   2 O2.- + 2 H+ => Oxygen + Hydrogen peroxide  (cytoplasm)
   Genes: PROKKA_02207 or PROKKA_01500

5. L-Lysine permease
   External L-Lysine [extracellular] => L-Lysine [cytoplasm]
   Genes: PROKKA_00977 or PROKKA_00810 or PROKKA_03663 or PROKKA_00411 or PROKKA_01870 or PROKKA_03339 or PROKKA_00466 or PROKKA_03477 or PROKKA_01973 or PROKKA_03308

6. L-lysine:[tRNA(Ile2)]-cytidine34 ligase (AMP-forming), EC 6.3.4.19
   ATP + L-Lysine + [tRNA(Ile2)]-cytidine34 <=> H2O + Diphosphate + AMP + [tRNA(Ile2)]-lysidine34  (cytoplasm)
   Genes: PROKKA_00533

7. L-lysine:proton symporter
   External L-Lysine [extracellular] + External H+ [extracellular] => L-Lysine [cytoplasm] + H+ [cytoplasm]
   Genes: PROKKA_03730 or PROKKA_00016

8. Urea ABC transporter
   External Urea [extracellular] + ATP [cytoplasm] => Urea [cytoplasm] + ADP [cytoplasm] + Orthophosphate [cytoplasm]
   Genes: PROKKA_03560

9. Cystein ABC transporter
   External L-Cysteine [extracellular] + ATP [cytoplasm] => L-Cysteine [cytoplasm] + ADP [cytoplasm] + Orthophosphate [cytoplasm]
   Genes: PROKKA_02176

10. L-histidine ABC transporter
   External L-Histidine [extracellular] + ATP [cytoplasm] => L-Histidine [cytoplasm] + ADP [cytoplasm] + Orthophosphate [cytoplasm]
   Genes: PROKKA_03277 and PROKKA_03274

11. short-chain acyl-CoA:electron-transfer flavoprotein 2,3-oxidoreductase, EC 1.3.8.1
   Electron-transferring flavoprotein + Short-chain acyl-CoA <=> Reduced electron-transferring flavoprotein + Short-chain trans-2,3-dehydroacyl-CoA  (cytoplasm)
   Genes: PROKKA_02811

12. L-Proline:sodium symporter
   External L-Proline [extracellular] + External Sodium cation [extracellular] => L-Proline [cytoplasm] + Sodium cation [cytoplasm]
   Genes: PROKKA_01200 or PROKKA_03128

13. L-Threonine permease
   External L-Threonine [extracellular] => L-Threonine [cytoplasm]
   Genes: PROKKA_02401 or PROKKA_03272 or PROKKA_00418 or PROKKA_00104 or PROKKA_00466 or PROKKA_03339 or PROKKA_03205 or PROKKA_01870 or PROKKA_00411 or PROKKA_03663 or PROKKA_03477 or PROKKA_00810 or PROKKA_00977 or PROKKA_03308

14. ATP:L-threonyl,bicarbonate adenylyltransferase, EC 2.7.7.87
   ATP + H+ + L-Threonine + HCO3- <=> H2O + Diphosphate + L-Threonylcarbamoyladenylate  (cytoplasm)
   Genes: PROKKA_00942

15. D-gluconate:proton symporter
   External D-Gluconic acid [extracellular] + External H+ [extracellular] => D-Gluconic acid [cytoplasm] + H+ [cytoplasm]
   Genes: PROKKA_03730 or PROKKA_02937

16. L-homoserine permease
   External L-Homoserine [extracellular] => L-Homoserine [cytoplasm]
   Genes: PROKKA_00962

17. Glycine betaine permease
   External Betaine [extracellular] => Betaine [cytoplasm]
   Genes: PROKKA_00810 or PROKKA_03339 or PROKKA_00080 or PROKKA_00192

18. 3-mercaptopyruvate:cyanide sulfurtransferase, EC 2.8.1.2
   Mercaptopyruvate + Hydrogen cyanide <=> Pyruvate + Thiocyanate  (cytoplasm)
   Genes: PROKKA_01278

19. L-Alanine ABC transporter
   External L-Alanine [extracellular] + ATP [cytoplasm] => L-Alanine [cytoplasm] + ADP [cytoplasm] + Orthophosphate [cytoplasm]
   Genes: PROKKA_03277 and PROKKA_03274

20. Gallate:oxygen 3,4-oxidoreductase (decyclizing), EC 1.13.11.3
   Oxygen + Gallate <=> H2O + 2-Pyrone-4,6-dicarboxylate  (cytoplasm)
   Genes: PROKKA_02747 and PROKKA_02748

21. NADH:(quinone-acceptor) oxidoreductase, EC 1.6.5.2
   NADH + H+ + Vitamin K <=> NAD+ + Reduced Vitamin K  (cytoplasm)
   Genes: PROKKA_01821

22. Glycine ABC transporter
   External Glycine [extracellular] + ATP [cytoplasm] => Glycine [cytoplasm] + ADP [cytoplasm] + Orthophosphate [cytoplasm]
   Genes: PROKKA_03277 and PROKKA_03274

23. 3alpha,7alpha-Dihydroxy-5beta-cholestanoyl-CoA + FAD REVERSIBLE_RXN_SIGN 3alpha,7alpha-Dihydroxy-5beta-cholest-24-enoyl-CoA + FADH2 3alpha,7alpha-Dihydroxy-5beta-cholestanoyl-CoA + FAD, EC 1.3.99.-
   FAD + 3alpha,7alpha-Dihydroxy-5beta-cholestanoyl-CoA <=> FADH2 + 3alpha,7alpha-Dihydroxy-5beta-cholest-24-enoyl-CoA  (cytoplasm)
   Genes: PROKKA_02494 and PROKKA_01531 and PROKKA_00998 and PROKKA_01739 and PROKKA_03736

24. L-Aspartate ABC transporter
   External L-Aspartate [extracellular] + ATP [cytoplasm] => L-Aspartate [cytoplasm] + ADP [cytoplasm] + Orthophosphate [cytoplasm]
   Genes: PROKKA_03277 and PROKKA_03274

25. 3alpha,7alpha,12alpha-Trihydroxy-5beta-cholestanoyl-CoA + FAD REVERSIBLE_RXN_SIGN 3alpha,7alpha,12alpha-Trihydroxy-5beta-cholest-24-enoyl-CoA + FADH2 3alpha,7alpha,12alpha-Trihydroxy-5beta-cholestanoyl-CoA + FAD, EC 1.3.99.-
   FAD + 3alpha,7alpha,12alpha-Trihydroxy-5beta-cholestanoyl-CoA <=> FADH2 + 3alpha,7alpha,12alpha-Trihydroxy-5beta-cholest-24-enoyl-CoA  (cytoplasm)
   Genes: PROKKA_02494 and PROKKA_01531 and PROKKA_00998 and PROKKA_01739 and PROKKA_03736

26. Phosphate permease, EC 6.6.1.2
   External Orthophosphate [extracellular] => Orthophosphate [cytoplasm]
   Genes: PROKKA_00235

27. Phosphate ABC transporter, EC 3.6.3.27
   ATP [cytoplasm] + External Orthophosphate [extracellular] => H+ [cytoplasm] + ADP [cytoplasm] + 2 Orthophosphate [cytoplasm]
   Genes: PROKKA_02125 and PROKKA_02124 and PROKKA_02126

28. Oxygen permease
   External Oxygen [extracellular] <=> Oxygen [cytoplasm]

29. benzoate,NADH:oxygen oxidoreductase (1,2-hydroxylating), EC 1.14.12.10
   Benzoate + H+ + NADH + Oxygen => 1,6-Dihydroxycyclohexa-2,4-diene-1-carboxylate + NAD+  (cytoplasm)
   Genes: ((PROKKA_02771 and PROKKA_02770) or PROKKA_03468) and PROKKA_03469

30. L-Aspartate permease
   External L-Aspartate [extracellular] => L-Aspartate [cytoplasm]
   Genes: PROKKA_02347 or PROKKA_00810 or PROKKA_00977 or PROKKA_01870 or PROKKA_00411 or PROKKA_03185 or PROKKA_03184 or PROKKA_03663 or PROKKA_00466 or PROKKA_03308 or PROKKA_03477 or PROKKA_03339 or PROKKA_02448

31. L-aspartate:proton symporter
   External L-Aspartate [extracellular] + External H+ [extracellular] => L-Aspartate [cytoplasm] + H+ [cytoplasm]
   Genes: PROKKA_03730

32. Choline permease
   External Choline [extracellular] => Choline [cytoplasm]
   Genes: PROKKA_00192 or PROKKA_01196 or PROKKA_00080 or PROKKA_00193

33. L-leucine permease
   External L-Leucine [extracellular] => L-Leucine [cytoplasm]
   Genes: PROKKA_00810 or PROKKA_00977 or PROKKA_01870 or PROKKA_00411 or PROKKA_02231 or PROKKA_01359 or PROKKA_03663 or PROKKA_00466 or PROKKA_03308 or PROKKA_03477 or PROKKA_03339

34. L-leucine:proton symporter
   External L-Leucine [extracellular] + External H+ [extracellular] => L-Leucine [cytoplasm] + H+ [cytoplasm]
   Genes: PROKKA_02688 or PROKKA_03730

35. L-Methionine:proton symporter
   External L-Methionine [extracellular] + External H+ [extracellular] => L-Methionine [cytoplasm] + H+ [cytoplasm]
   Genes: PROKKA_03730

36. acetyl-[acyl-carrier-protein]: malonate S-[acyl-carrier-protein]transferase, EC 2.3.1.187
   Malonate + Acetyl-[acyl-carrier protein] <=> Acetate + Malonyl-[acyl-carrier protein]  (cytoplasm)
   Genes: PROKKA_03254

37. L-Phenylalanine permease
   External L-Phenylalanine [extracellular] => L-Phenylalanine [cytoplasm]
   Genes: PROKKA_00810 or PROKKA_00411 or PROKKA_01870 or PROKKA_00977 or PROKKA_03477 or PROKKA_03308 or PROKKA_00466 or PROKKA_03663 or PROKKA_03339

38. L-Phenylalanine:proton transporter
   External L-Phenylalanine [extracellular] + External H+ [extracellular] => L-Phenylalanine [cytoplasm] + H+ [cytoplasm]
   Genes: PROKKA_03730

39. Copper ABC transporter
   ATP [cytoplasm] + External Copper [extracellular] => ADP [cytoplasm] + Orthophosphate [cytoplasm] + Copper [cytoplasm]
   Genes: PROKKA_03472

40. ATP:3'-dephospho-CoA 5-triphospho-alpha-D-ribosyltransferase, EC 2.4.2.52
   ATP + Dephospho-CoA <=> Adenine + 2'-(5-Triphosphoribosyl)-3'-dephospho-CoA  (cytoplasm)
   Genes: PROKKA_03253

41. 2'-(5-triphosphoribosyl)-3'-dephospho-CoA:apo-malonate-decarboxylase 2'-(5-phosphoribosyl)-3'-dephospho-CoA-transferase, EC 2.7.7.61, 2.7.7.66
   Apo-[acyl-carrier-protein] + 2'-(5-Triphosphoribosyl)-3'-dephospho-CoA <=> Diphosphate + Acyl-carrier protein  (cytoplasm)
   Genes: PROKKA_03249

42. adenylyl-molybdopterin:molybdate molybdate transferase (AMP-forming), EC 2.10.1.1
   Molybdate + Adenylated molybdopterin <=> H2O + AMP + Molybdoenzyme molybdenum cofactor  (cytoplasm)
   Genes: PROKKA_02626

43. L-Isoleucine permease
   External L-Isoleucine [extracellular] => L-Isoleucine [cytoplasm]
   Genes: PROKKA_00810 or PROKKA_00411 or PROKKA_01870 or PROKKA_00977 or PROKKA_03477 or PROKKA_03308 or PROKKA_00466 or PROKKA_03663 or PROKKA_03339

44. L-Valine permease
   External L-Valine [extracellular] => L-Valine [cytoplasm]
   Genes: PROKKA_00810 or PROKKA_00977 or PROKKA_01870 or PROKKA_00411 or PROKKA_02231 or PROKKA_01359 or PROKKA_03663 or PROKKA_00466 or PROKKA_03308 or PROKKA_03477 or PROKKA_03339

45. adrenodoxin:NADP+ oxidoreductase, EC 1.18.1.2, 1.18.1.6
   NADP+ + H+ + 2 Reduced adrenal ferredoxin <=> NADPH + 2 Oxidized adrenal ferredoxin  (cytoplasm)
   Genes: PROKKA_00428 and PROKKA_02333

46. L-Phenylalanine:proton symporter
   External L-Cysteine [extracellular] + External H+ [extracellular] => L-Cysteine [cytoplasm] + H+ [cytoplasm]
   Genes: PROKKA_03730

47. L-Phenylalanine permease
   External L-Cysteine [extracellular] => L-Cysteine [cytoplasm]
   Genes: PROKKA_00810 or PROKKA_00411 or PROKKA_01870 or PROKKA_00977 or PROKKA_03477 or PROKKA_03308 or PROKKA_00466 or PROKKA_03663 or PROKKA_03339

48. L-Tyrosine:proton symporter
   External L-Tyrosine [extracellular] + External H+ [extracellular] => L-Tyrosine [cytoplasm] + H+ [cytoplasm]
   Genes: PROKKA_03730

49. L-Tyrosine permease
   External L-Tyrosine [extracellular] => L-Tyrosine [cytoplasm]
   Genes: PROKKA_00810 or PROKKA_00411 or PROKKA_01870 or PROKKA_00977 or PROKKA_03477 or PROKKA_03308 or PROKKA_00466 or PROKKA_03663 or PROKKA_03339

50. Ferrous ion ABC transporter
   ATP [cytoplasm] + External Fe2+ [extracellular] => ADP [cytoplasm] + Orthophosphate [cytoplasm] + Fe2+ [cytoplasm]

51. H2O diffusion
   H2O [cytoplasm] <=> External [extracellular]

52. L-Arabinose permease
   External L-Arabinose [extracellular] => L-Arabinose [cytoplasm]
   Genes: PROKKA_03237 or PROKKA_02793

53. Acetyl-CoA:acetoin O-acetyltransferase, EC 2.3.1.190
   (R)-Acetoin + CoA + NAD+ => Acetaldehyde + Acetyl-CoA + NADH + H+  (cytoplasm)
   Genes: PROKKA_02977 and PROKKA_02978 and PROKKA_02979 and (PROKKA_01887 or PROKKA_02976)

54. acetyl-CoA:phosphinothricin N-acetyltransferase, EC 2.3.1.183
   Acetyl-CoA + Glufosinate <=> CoA + N-Acetylphosphinothricin  (cytoplasm)
   Genes: PROKKA_03144